fructan degradation locus of Coprococcus eutactus JCM 31265 (PUL0636)

Experimentally studied polysaccharide utilization locus (dbCAN-PUL).
Substrate: fructan
Direction: degradation
Organism: Coprococcus eutactus JCM 31265
Genome: NZ_BLYL01000009.1, 14990-22272
Loci: JMF79_RS08410-JMF79_RS08440 (COEU31_16530-COEU31_16590)
Evidence: recombinant protein expression
PMID: 33439065
CAZyme families: GH32
Paper: Characterization of fructooligosaccharide metabolism and fructooligosaccharide-degrading enzymes in human commensal butyrate producers. 33439065, Gut Microbes. 2021 Jan-Dec;13(1):1-20. doi: 10.1080/19490976.2020.1869503.

Butyrate produced by gut microbiota has multiple beneficial effects on host health, and oligosaccharides derived from host diets and glycans originating from host mucus are major sources of its production. A significant reduction of butyrate-producing bacteria has been reported in patients with inflammatory bowel diseases and colorectal cancers. Although gut butyrate levels are important for host health, oligosaccharide metabolic properties in butyrate producers are poorly characterized. We studied the metabolic properties of fructooligosaccharides (FOSs) and other prebiotic oligosaccharides (i.e. raffinose and xylooligosaccharides; XOSs) in gut butyrate producers. 1-Kestose (kestose) and nystose, FOSs with degrees of polymerization of 3 and 4, respectively, were also included. Fourteen species of butyrate producers were divided into four groups based on their oligosaccharide metabolic properties, which are group A (two species) metabolizing all oligosaccharides tested, group F (four species) metabolizing FOSs but not raffinose and XOSs, group XR (four species) metabolizing XOSs and/or raffinose but not FOSs, and group N (four species) metabolizing none of the oligosaccharides tested. Species assigned to groups A and XR are rich glycoside hydrolase (GH) holders, whereas those in groups F and N are the opposite. In total, 17 enzymes assigned to GH32 were observed in nine of the 14 butyrate producers tested, and species that metabolized FOSs had at least one active GH32 enzyme. The GH32 enzymes were divided into four clusters by phylogenetic analysis. Heterologous gene expression analysis revealed that the GH32 enzymes in each cluster had similar FOS degradation properties within clusters, which may be linked to the conservation/substitution of amino acids to bind with substrates in GH32 enzymes. This study provides important knowledge to understand the impact of FOS supplementation on the activation of gut butyrate producers. Abbreviations: SCFA, short chain fatty acid; FOS, fructooligosaccharide; XOS, xylooligosaccharide; CAZy, Carbohydrate Active Enzymes; CBM, carbohydrate-binding module; PUL, polysaccharide utilization locus; S6PH sucrose-6-phosphate hydrolase.

Genes in order:

JMF79_RS08405, 1-4 (-): amidohydrolase
JMF79_RS08410, 1-783 (-): TraX family protein
JMF79_RS08415, 1098-2555 (-): CAZyme, GH32
JMF79_RS08420, 2578-2751 (-): hypothetical protein
JMF79_RS08425, 2834-3508 (-): transporter, TC 3.A.2.2.2
JMF79_RS08430, 3788-5158 (-): transporter, TC 3.A.2.2.2
JMF79_RS08435, 5163-6926 (-): transporter, TC 3.A.2.3.2
JMF79_RS08440, 6963-7283 (-): V-type ATP synthase subunit F
JMF79_RS08445, 7276-7283 (-): V-type ATPase subunit